Regulation of pyruvate dehydrogenase (PDH) complex

Organism: Homo sapiens
Source: Reactome R-HSA-204174; GO: regulation of pyruvate decarboxylation to acetyl-CoA (GO:0010510)

The mitochondrial pyruvate dehydrogenase (PDH) complex catalyzes the oxidative decarboxylation of pyruvate, linking glycolysis to the tricarboxylic acid cycle and fatty acid synthesis. PDH inactivation is crucial for glucose conservation when glucose is scarce, while adequate PDH activity is required to allow both ATP and fatty acid production from glucose. The mechanisms that control human PDH activity include its phosphorylation (inactivation) by pyruvate dehydrogenase kinases (PDK 1-4) and its dephosphorylation (activation, reactivation) by pyruvate dehydrogenase phosphate phosphatases (PDP 1 and 2). Isoform-specific differences in kinetic parameters, regulation, and phosphorylation site specificity of the PDKs introduce variations in the regulation of PDC activity in differing endocrine and metabolic states (Sugden and Holness 2003). Further, PDH is inhibited by SIRT4 and the drug dichloroacetic acid (DCA).
References, PMID: 12676647

Part of: Regulation of pyruvate metabolism

Steps, following the curated links (steps without a link are placed after those that make their inputs):

Reaction 1: GSTZ1 dimer dehalogenates DCA
DCA + GSH -> Cl- + GS-MCA + H+
Takes place in: mitochondrial matrix
Enzyme or catalyst: maleylacetoacetic acid isomerase dimer, glutathione transferase activity (EC 2.5.1.18)
Activated by: GSH
Inhibited by: GS-MCA
In the liver, dimeric glutathione S-transferase zeta 1 (GSTZ1 dimer, aka maleylacetoacetate isomerase, MAAI) mediates the dechlorination of the drug dichloroacetate (DCA) to glyoxylate (Ammini & Stacpoole 2003, Stacpoole et al. 1998, 2008). GSTZ1 is primarily found both in the cytosol and mitochondria (Li et al. 2011). Glyoxylate, the primary metabolite of DCA metabolism, is ultimately converted to oxalate and glycine. The reaction requires (but does not consume) glutathione (GSH). GSTZ1 also catalyses the penultimate step in tyrosine catabolism, thus avoiding the accumulation of toxic tyrosine intermediates. DCA inhibits its own metabolism apparently by a post-translationally mediated inhibition of hepatic GSTZ1 (Stacpoole et al. 1998). GSTZ1 inhibition can cause the build-up of tyrosine intermediates which are able to form protein adducts. Chronic administration of DCA in adult rodents, dogs and some humans causes reversible peripheral neuropathy and hepatotoxicity, possibly because of these reactive tyrosine intermediates (Stacpoole et al. 1998, James et al. 2017). The rate of GSTZ1 inactivation by DCA is influenced by age, GSTZ1 haplotype and cellular chloride concentration (Shroads et al. 2008, 2012, 2015, Jahn et al. 2016, James et al. 2017).
Where:
  DCA = dichloroacetate [Guide to Pharmacology:4518]
  GSH = glutathione
  GS-MCA = S-(alpha-chlorocarboxymethyl)glutathione
  maleylacetoacetic acid isomerase dimer = complex of 2 GSTZ1, 2 GSH
References, PMID: 11327815, 18096758, 21642471, 26850694, 9710704, 27771434, 20884751, 24637752, 9815194, 25079374, 18647626
Leads to: step 2

Reaction 2: GS-MCA spontaneously hydrolyzes
H2O + GS-MCA -> glyoxylate + GSH + Cl- + H+
Takes place in: mitochondrial matrix
GS-MCA spontaneously hydrolyzes into GSH, glyoxylate, chloride, and a proton (Tong et al., 1998).
References, PMID: 9815194
Leads to: step 1
Leads on, in another pathway, to: glyoxylate(in) = glyoxylate(out) (in Glyoxylate metabolism and glycine degradation)

Reaction 3: PDK isozymes phosphorylate PDHC subunit E1
2 ATP + PDH complex -> p-lipo-PDH + 2 ADP + H+
Takes place in: mitochondrial matrix
Enzyme or catalyst: PDK isozyme dimers, pyruvate dehydrogenase (acetyl-transferring) kinase activity (EC 2.7.11.2)
Activated by: NADH | Ac-CoA
Inhibited by: DCA:PDK2 | Pyruvate
The mitochondrial pyruvate dehydrogenase (PDH) complex (lipo-PDH) irreversibly decarboxylates pyruvate to acetyl CoA, thereby serving to oxidatively remove lactate, which is in equilibrium with pyruvate and link glycolysis in the cytosol to the tricarboxylic acid cycle in the mitochondria matrix. In the mitochondrial matrix, Pyruvate Dehydrogenase Kinase (PDK) catalyzes the phosphorylation of serine residues of the E1 alpha subunit of the PDH complex, inactivating it. Pyruvate negatively regulates this reaction, and NADH and acetyl CoA positively regulate it (Bao et al. 2004). Four PDK isozymes have been identified and shown to catalyze the phosphorylation of E1 alpha in vitro (Gudi et al. 1995, Kolobova et al. 2001, Rowles et al. 1996). They differ in their expression patterns and quantitative responses to regulatory small molecules. All four isoforms catalyze the phosphorylation of serine residues 293 ("site 1") and 300 ("site 2"); PDK1 can also catalyze the phosphorylation of serine 232 ("site 3"). Phosphorylation of a single site in a single E1 alpha subunit is sufficient for enzyme inactivation (Bowker-Kinley et al., 1998; Gudi et al., 1995; Kolobova et al., 2001; Korotchkina and Patel, 2001). The PDH-PDK axis is emerging as an important therapeutic point in genetic mitochondrial diseases, pulmonary arterial hypertension, and cancer, where cellular metabolism is perturbed (James et al. 2017). Dichloroacetate (DCA) is an acid salt analog of acetic acid used to inhibit PDK (Li et al. 2009). The effect is to keep the PDH complex active, thus stimulating mitochondrial oxidative metabolism. Chronic DCA administration may cause reversible peripheral neuropathy in adults (Kaufmann et al. 2006) but is well tolerated in children and adolescents suffering from the primary mitochondrial disease lactic acidosis (Abdelmalak et al. 2013, Stacpoole et al. 2008). The Warburg effect is the observation that cancer cells prefer aerobic glycolysis to oxidative phosphorylation (Warburg 1956). Whether this effect is the consequence of genetic dysregulation in cancer or the cause of cancer remains unknown. It stands true for most types of cancer cells and has become one of the hallmarks of cancer. Aerobic glycolysis produces ATP at a much faster rate than oxidative phosphorylation, conferring growth advantages to tumor cells. DCA, binding to and inhibiting PDK isoforms, promotes a shift from glycolysis to oxidative phosphorylation and reverses the Warburg effect. Its potential role, alone or in combination, in several cancers is being investigated (Kankotia & Stacpoole, 2014, Tran et al., 2016; reviewed in Wang et al., 2021; Park et al., 2023).
In the nucleus, cellular retinoic acid-binding protein 1 or 2 (CRABP1 or 2), bound to all-trans-retinoic acid (atRA), directly binds to the heterodimeric complex of retinoic acid receptor alpha RXRA) and peroxisome proliferator-activated receptor delta (PPARD). When bound to PPARD, atRA can significantly increase the expression of proteins involved in energy metabolism such as PDK via induction of PPARD (Wolf 2010).
Where:
  PDH complex = complex of 6 DLD dimer:2xFAD, 12 PDHX, 22 PDH E1, 20 lipo-K132,K259-DLAT trimer
  DLD dimer:2xFAD = complex of 2 DLD, 2 FAD
  PDH E1 = complex of 2 TDP, 2 PDHA1,2, 2 PDHB, 2 Mg2+, 2 K+
  TDP = thiamine(1+) diphosphate(3-)
  PDHA1,2 = any of PDHA1, PDHA2
  lipo-K132,K259-DLAT trimer = complex of 3 Lipo-K259-DLAT
  Lipo-K259-DLAT: with N6-lipoyl-L-lysine at 259
  p-lipo-PDH = complex of 6 aKADH E3 dimer, 12 PDHX, Inactive PDHE1 complex, 21 PDH E1, 20 lipo-K132,K259-DLAT trimer
  aKADH E3 dimer = complex of 2 DLD:FAD
  DLD:FAD = complex of DLD, FAD
  Inactive PDHE1 complex = complex of 2 TDP, PDH E1
  PDK isozyme dimers = any of PDK1 dimer, PDK1:PDK2, PDK2 dimer, PDK3 dimer, PDK4 dimer
  PDK1 dimer = complex of 2 PDK1
  PDK1:PDK2 = complex of PDK2(?-407), PDK1
  PDK2 dimer = complex of 2 PDK2(?-407)
  PDK3 dimer = complex of 2 PDK3(?-406)
  PDK4 dimer = complex of 2 PDK4(?-411)
  DCA:PDK2 = complex of DCA, PDK2(?-407)
  Ac-CoA = acetyl-CoA(4-)
References, PMID: 9405293, 7499431, 20042001, 8798399, 37238738, 33739396, 15491150, 11486000, 11485553
Follows, from another pathway: DLAT trimer transfers acetyl to CoA (in PDH complex synthesizes acetyl-CoA from PYR)
Leads to: step 4

Reaction 4: PDP1,2 dephosphorylate p-lipo-PDH
p-lipo-PDH + 2 H2O -> 2 Pi + PDH complex
Takes place in: mitochondrial matrix
Enzyme or catalyst: PDP, [pyruvate dehydrogenase (acetyl-transferring)]-phosphatase activity (EC 3.1.3.43)
Activated by: Mg2+
Pyruvate dehydrogenase phosphatase (PDP) in the mitochondrial matrix catalyzes the hydrolytic removal of phosphate groups from phosphoserine residues in the E1 alpha subunit of the pyruvate dehydrogenase complex. The active form of PDP is a heterodimer of a catalytic subunit and a regulatory one. Two isoforms of the catalytic subunit have been identified and biochemically characterized (Huang et al. 1998) and mutations in PDP1 have been associated with PDP deficiency in vivo (Maj et al. 2005). The properties of the human regulatory subunit have been deduced from those of its bovine homologue (Lawson et al. 1997). The activity of PDP1 is greatly enhanced through Ca2+ -dependent binding of the catalytic subunit (PDP1c) to the L2 (inner lipoyl) domain of dihydrolipoyl acetyltransferase (E2), which is also integrated in the pyruvate dehydrogenase complex. PDP activity requires Mg2+ (Huang et al. 1998).
Where:
  PDP = any of PDP1 complex, PDP2 complex
  PDP1 complex = complex of PDPr:FAD, PDP1:2Mg2+
  PDPr:FAD = complex of FAD, PDPR
  PDP1:2Mg2+ = complex of PDP1, 2 Mg2+
  PDP2 complex = complex of PDP2:2Mg2+, PDPr:FAD
  PDP2:2Mg2+ = complex of PDP2, 2 Mg2+
References, PMID: 16574315, 17532339, 9395502, 15855260, 9651365
Leads to: step 3
Leads on, in another pathway, to: DLAT trimer transfers acetyl to CoA (in PDH complex synthesizes acetyl-CoA from PYR); DLD dimer dehydrogenates dihydrolipoyl (in PDH complex synthesizes acetyl-CoA from PYR); PDH E1 decarboxylates PYR, transferring acetyl to DLAT (in PDH complex synthesizes acetyl-CoA from PYR)

Reaction 5: SIRT4 cleaves lipoyl from DLAT
NAD + Lipo-K259-DLAT + H2O -> DLAT + 2''-O-lipoyl-ADP-D-ribose + NAM
Takes place in: mitochondrial matrix
Enzyme or catalyst: SIRT4:Zn2+, lipoamidase activity (EC 3.5.1.138)
Mitochondrial NAD-dependent protein lipoamidase sirtuin-4 (SIRT4) hydrolyzes the lipoamide cofactors from the E2 component dihydrolipoyllysine acetyltransferase (DLAT) of the PDH complex, diminishing PDH activity. The reaction also irreversibly degrades one NAD+ molecule (Mathias et al., 2014). SIRT4 probably binds Zn2+ as a cofactor (UniProt).
Where:
  NAM = nicotinamide
  SIRT4:Zn2+ = complex of SIRT4, Zn2+
References, PMID: 25525879
Follows, from another pathway: DLD dimer dehydrogenates dihydrolipoyl (in PDH complex synthesizes acetyl-CoA from PYR); LDHAL6B reduces PYR to LACT (in Pyruvate metabolism)

Reaction 6: DCA binds PDK2
DCA + PDK2(?-407) -> DCA:PDK2
Takes place in: mitochondrial matrix
The expression of pyruvate dehydrogenase kinases (PDKs) is induced in starvation, diabetes and cancer. Of the four human PDKs, PDK2 is the most ubiquitously expressed kinase and is most susceptible to inhibition by the drug dichloroacetate (DCA), an acid salt analogue of acetic acid. DCA binds to a hydrophobic pocket in the N-terminal domain of PDK2 and, in the presence of ADP, disrupts the binding of the kinase to the lipoyl (E2) domain of the pyruvate dehydrogenase complex and thus inhibits aberrant PDK activity (Klyuyeva et al. 2007, Li et al. 2009, Roche et al. 2001, James et al. 2017).
References, PMID: 27771434, 17544412, 19833728, 11642366

Members (15): DLAT, DLD, GSTZ1, PDHA1, PDHA2, PDHB, PDHX, PDK1, PDK2, PDK3, PDK4, PDP1, PDP2, PDPR, SIRT4